# ATIAS_0.3NETWORK_CLUSTER_25

Organism: Arabidopsis thaliana
Source: PlantGSEA

Enriched GO terms: plastid; cellular carbohydrate metabolism  from  Atias et al. BMC Syst Biol. 2009; 3: 86

Genes (28):
- ACA8 (autoinhibited Ca2+ -ATPase)
- ACX4 (acyl-CoA oxidase 4)
- AMY3 (alpha-amylase-like 3)
- AT1G07050 (CCT motif family protein)
- AT2G39920 (HAD superfamily, subfamily IIIB acid phosphatase)
- AT3G19850 (Phototropic-responsive NPH3 family protein)
- AT3G21670 (Major facilitator superfamily protein)
- AT4G34950 (Major facilitator superfamily protein)
- AT5G14120 (Major facilitator superfamily protein)
- AT5G51970 (GroES-like zinc-binding alcohol dehydrogenase family protein)
- BGAL1 (beta galactosidase 1)
- CIPK1 (CBL-interacting protein kinase 1)
- COR15B (cold regulated 15b)
- CPZ (Metallo-hydrolase/oxidoreductase superfamily protein)
- FTSZ2-1 (Tubulin/FtsZ family protein)
- GSTF10 (glutathione S-transferase PHI 10)
- ISA3 (isoamylase 3)
- KING1 (SNF1-related protein kinase regulatory subunit gamma 1)
- LSF2 (dual specificity protein phosphatase (DsPTP1) family protein)
- MRL7-L (Thioredoxin superfamily protein)
- NADP-ME2 (NADP-malic enzyme 2)
- PHS1
- PIFI (post-illumination chlorophyll fluorescence increase)
- SEX4 (dual specificity protein phosphatase (DsPTP1) family protein)
- SS4 (starch synthase 4)
- THIC (thiaminC)
- UGE1 (UDP-D-glucose/UDP-D-galactose 4-epimerase 1)
- WCRKC1 (WCRKC thioredoxin 1)

Collection: other
